Interactions between the Pdr pathway and sphingolipid biosynthesis
Multidrug Resistance in Fungi . Kailash Gulshan, et al. Eukaryot Cell. 2007 Nov;6(11):1933-1942. PMC2168405, F2

Interactions between the Pdr pathway and sphingolipid biosynthesis. An outline of the biosynthetic pathway producing sphingolipids is depicted. Arrows indicate enzymatic reactions. Genes encoding proteins involved in selected pathway reactions are shown. The black boxes denote genes that are believed to be regulated by Pdr1p and/or Pdr3p. Rsb1p can transport both DHS and PHS (). M(IP)2C is mannosyl diinositolphospho-ceramide (), the final product of the sphingolipid pathway in S. cerevisiae.

Candidate Homo sapiens genes, from OCR of the figure and alias matching: SPTLC2, GLI3, SPTLC1, CERS1
